Organism: Homo sapiens
Source: Ramilowski location, location

Members (242):
1. AACS, AAGAB, AFMID, AGBL1, AGBL2, AGBL3, AGBL4, AGBL5, AGTPBP1, AHSA1, AIMP1, AIMP2, AK7, AK8, AKT1S1, ALDH7A1, ANO7, ANPEP, AP5M1, AP5S1, APLF, AREL1, ATG13, ATP7A, BAG6, BCL2L14, BLOC1S1, CALR, CAMK2N2, CAPRIN1, CAVIN1, CAVIN2, CCDC88A, CDCA3, CEP89, CGAS, CHAC1, CHMP1B, CHMP2B, CHMP3, CHMP4B, CHMP4C, CHMP5, CILK1, CLU, CMBL, COG5, CORO7, COX19, CPLX1
2. CPLX2, DBNL, DDHD2, DDIT4, DENND1B, DENND1C, DENND4C, DEPDC5, DIAPH2, DIAPH3, DIXDC1, DMPK, DMTN, DNAJA3, DNAJC2, DNM1L, DOCK4, DPP9, DUSP23, DVL1, DVL2, ECHDC1, ELMO2, ENGASE, EXO5, EXOC7, FAHD1, FARP1, FBXL21P, FES, FGF1, FGFR1, FGR, FHL1, FKBP4, FMN2, FOS, FOXO3, FRMPD1, FSCN1, G3BP1, GAD2, GAPDH, GBA3, GCHFR, GET4, GIMAP4, GIMAP6, GIMAP8, GLS
3. GPCPD1, GPSM1, GSTO1, HCK, HERC1, HERC4, HERC6, HIKESHI, HMGCLL1, HPS5, HPS6, HSPA14, HTRA1, ICA1, IL37, ILDR1, INPP5B, INPPL1, IRS2, KCTD5, KCTD7, KLHL14, KLHL2, KLHL3, LARP4B, LIPE, LPIN1, LPIN2, MAP1S, MAPT, MGRN1, MIEN1, MKKS, MOCS2, MOCS3, MORC2, MYO10, NAPRT, NCDN, NDRG1, NDRG4, NFE2L2, NFU1, NIBAN2, NIPSNAP3A, NLRC4, NPEPPS, NPLOC4, NTAQ1, NXN
4. PACSIN1, PALD1, PARP9, PCYT1A, PDC, PDCD6IP, PDE11A, PDE7A, PDX1, PDXP, PIK3C2B, PINK1, PLA2G4B, PLA2G4D, PLA2G4E, PLA2G4F, PLCE1, POMP, PPIP5K1, PPIP5K2, PREPL, PREX1, PRICKLE1, PRKN, PRMT1, PRMT7, PRXL2B, PSMD11, PSME4, RAB24, RABGAP1, RANBP10, RANBP9, RAP1B, RASA4, RASA4B, RASGRP1, RASGRP2, RASSF10, RB1CC1, RBM38, RILPL1, RILPL2, RNF115, RNF146, RPS6KA6, RUSC2, SCLY, SCOC, SDCBP
5. SELENBP1, SET, SHARPIN, SHQ1, SLC7A5, SMG6, SMYD2, SNX27, SPG11, SPG21, SPIRE2, STIL, STX17, STXBP3, SYK, SYT6, TAB2, TBATA, TEPSIN, TOPAZ1, TP53INP1, TP53INP2, TRAF5, TRIM39, TTBK2, TXLNG, UBAP1, UBL4A, UBR1, UBXN2B, UFD1, ULK1, UNC45B, USH1C, USH1G, USO1, VCP, WDR44, YES1, YKT6, ZFAT, ZFYVE28

Category: cytosol